2-(2-amino-3-methoxyphenyl)-4H-1-benzopyran-4-one
organism not stated, Comparative Toxicogenomics Database, MeSH C093973

2-(2-amino-3-methoxyphenyl)-4H-1-benzopyran-4-one results in decreased activity of protein:
- MAPK1, MAPK3 (PMID 10620750)
- FGF5 (PMID 11876253)
- MAP2K1 (PMID 11028503)
- MAP2K2 (PMID 16116186)
- MAPK14 (PMID 15964311)

2-(2-amino-3-methoxyphenyl)-4H-1-benzopyran-4-one results in decreased expression of mRNA:
- CREBBP (PMID 11705990)
- MMP1 (PMID 11297530)
- TH (PMID 18950629)

2-(2-amino-3-methoxyphenyl)-4H-1-benzopyran-4-one results in decreased susceptibility to protein:
- EDN1 (PMID 18656273)
- FGF2 (PMID 8878442)
- INS (PMID 10813377)

2-(2-amino-3-methoxyphenyl)-4H-1-benzopyran-4-one results in increased expression of mRNA:
- CTNNB1 (PMID 11751460)
- SOD2 (PMID 15118344)

2-(2-amino-3-methoxyphenyl)-4H-1-benzopyran-4-one affects the activity of protein:
- MAPK1, MAPK3 (PMID 22406263)

2-(2-amino-3-methoxyphenyl)-4H-1-benzopyran-4-one binds to protein:
- AHR (PMID 11728381)

2-(2-amino-3-methoxyphenyl)-4H-1-benzopyran-4-one results in increased susceptibility to protein:
- HBEGF (PMID 22048644)

2-(2-amino-3-methoxyphenyl)-4H-1-benzopyran-4-one results in decreased expression of protein:
- NQO1 (PMID 31299238)

Interactions in context:
- 2-(2-amino-3-methoxyphenyl)-4H-1-benzopyran-4-one inhibits the reaction [AGT protein results in increased expression of FOS mRNA] (PMID 15840220)
- 2-(2-amino-3-methoxyphenyl)-4H-1-benzopyran-4-one inhibits the reaction [AGT protein results in increased expression of TLR4 protein] (PMID 19451898)
- Rosiglitazone promotes the reaction [2-(2-amino-3-methoxyphenyl)-4H-1-benzopyran-4-one inhibits the reaction [AGT protein results in increased expression of TLR4 protein]] (PMID 19451898)
- 2-(2-amino-3-methoxyphenyl)-4H-1-benzopyran-4-one inhibits the reaction [ethyl 2-amino-6-bromo-4-(1-cyano-2-ethoxy-2-oxoethyl)-4H-chromene-3-carboxylate inhibits the reaction [BCL2 protein inhibits the reaction [esculetin affects the localization of BAX protein]]] (PMID 19786087)
- 2-(2-amino-3-methoxyphenyl)-4H-1-benzopyran-4-one inhibits the reaction [[ethyl 2-amino-6-bromo-4-(1-cyano-2-ethoxy-2-oxoethyl)-4H-chromene-3-carboxylate co-treated with BCL2 protein co-treated with esculetin] results in increased activity of CASP3 protein] (PMID 19786087)
- 2-(2-amino-3-methoxyphenyl)-4H-1-benzopyran-4-one inhibits the reaction [[ethyl 2-amino-6-bromo-4-(1-cyano-2-ethoxy-2-oxoethyl)-4H-chromene-3-carboxylate co-treated with BCL2 protein co-treated with esculetin] results in increased activity of CASP8 protein] (PMID 19786087)
- 2-(2-amino-3-methoxyphenyl)-4H-1-benzopyran-4-one inhibits the reaction [[ethyl 2-amino-6-bromo-4-(1-cyano-2-ethoxy-2-oxoethyl)-4H-chromene-3-carboxylate co-treated with BCL2 protein co-treated with esculetin] results in increased activity of CASP9 protein] (PMID 19786087)
- 2-(2-amino-3-methoxyphenyl)-4H-1-benzopyran-4-one inhibits the reaction [ethyl 2-amino-6-bromo-4-(1-cyano-2-ethoxy-2-oxoethyl)-4H-chromene-3-carboxylate inhibits the reaction [BCL2 protein inhibits the reaction [esculetin results in increased expression of TNFRSF10A protein]]] (PMID 19786087)
- 2-(2-amino-3-methoxyphenyl)-4H-1-benzopyran-4-one affects the reaction [Acetylcysteine results in increased expression of CDKN1A] (PMID 11509553)
- 2-(2-amino-3-methoxyphenyl)-4H-1-benzopyran-4-one inhibits the reaction [LEP protein results in increased expression of COL1A1 mRNA] (PMID 16996477)
- 2-(2-amino-3-methoxyphenyl)-4H-1-benzopyran-4-one inhibits the reaction [Phenylephrine results in increased expression of CREBBP mRNA] (PMID 11705990)
- 2-(2-amino-3-methoxyphenyl)-4H-1-benzopyran-4-one promotes the reaction [2-amino-1-methyl-6-phenylimidazo(4,5-b)pyridine promotes the reaction [[Dexamethasone co-treated with INS protein co-treated with PRL protein] results in increased expression of CTNNB1 mRNA]] (PMID 11751460)
- 2-(2-amino-3-methoxyphenyl)-4H-1-benzopyran-4-one inhibits the reaction [EDN1 protein results in decreased susceptibility to Doxorubicin] (PMID 14736733)
- 2-(2-amino-3-methoxyphenyl)-4H-1-benzopyran-4-one inhibits the reaction [[[2-amino-1-methyl-6-phenylimidazo(4,5-b)pyridine results in increased phosphorylation of MAPK1 protein] co-treated with [2-amino-1-methyl-6-phenylimidazo(4,5-b)pyridine results in increased phosphorylation of MAPK3 protein]] results in increased phosphorylation of ELK1 protein] (PMID 18056474)
- 2-(2-amino-3-methoxyphenyl)-4H-1-benzopyran-4-one inhibits the reaction [INS protein results in increased activity of ELK1 protein] (PMID 10813377)
- 2-(2-amino-3-methoxyphenyl)-4H-1-benzopyran-4-one inhibits the reaction [FGF2 protein results in increased activity of MAPK1 protein] (PMID 8878442)
- 2-(2-amino-3-methoxyphenyl)-4H-1-benzopyran-4-one inhibits the reaction [FGF2 protein results in increased activity of MAPK3 protein] (PMID 8878442)
- 2-(2-amino-3-methoxyphenyl)-4H-1-benzopyran-4-one inhibits the reaction [Cadmium Chloride results in increased expression of FOS mRNA] (PMID 9417049)
- 2-(2-amino-3-methoxyphenyl)-4H-1-benzopyran-4-one inhibits the reaction [KRAS protein mutant form results in increased expression of GGT2P mRNA] (PMID 22269385)
- 2-(2-amino-3-methoxyphenyl)-4H-1-benzopyran-4-one inhibits the reaction [TNF protein results in increased expression of ICAM1 protein] (PMID 22583650)
- 2-(2-amino-3-methoxyphenyl)-4H-1-benzopyran-4-one inhibits the reaction [INS protein results in increased phosphorylation of and results in increased activity of MAPK1 protein] (PMID 10813377)
- 2-(2-amino-3-methoxyphenyl)-4H-1-benzopyran-4-one inhibits the reaction [INS protein results in increased phosphorylation of and results in increased activity of MAPK3 protein] (PMID 10813377)
- 2-(2-amino-3-methoxyphenyl)-4H-1-benzopyran-4-one inhibits the reaction [Thyroxine promotes the reaction [SRC protein binds to ITGB3 protein]] (PMID 22227104)
- 2-(2-amino-3-methoxyphenyl)-4H-1-benzopyran-4-one inhibits the reaction [Triiodothyronine promotes the reaction [SRC protein binds to ITGB3 protein]] (PMID 22227104)
- 2-(2-amino-3-methoxyphenyl)-4H-1-benzopyran-4-one inhibits the reaction [LEP protein inhibits the reaction [Rosiglitazone results in increased expression of PPARG mRNA]] (PMID 21352814)
- 2-(2-amino-3-methoxyphenyl)-4H-1-benzopyran-4-one inhibits the reaction [[PDGFA protein binds to PDGFB protein] which results in increased phosphorylation of MAPK1 protein] (PMID 12690112)
- 2-(2-amino-3-methoxyphenyl)-4H-1-benzopyran-4-one inhibits the reaction [prostaglandin E2 glyceryl ester results in increased phosphorylation of MAPK1 protein] (PMID 17539917)
- 2-(2-amino-3-methoxyphenyl)-4H-1-benzopyran-4-one inhibits the reaction [tin protoporphyrin IX promotes the reaction [[PDGFA protein binds to PDGFB protein] which results in increased phosphorylation of MAPK1 protein]] (PMID 12690112)
- 2-(2-amino-3-methoxyphenyl)-4H-1-benzopyran-4-one results in decreased phosphorylation of and results in decreased activity of MAPK1 protein (PMID 22226621)
- 2-(2-amino-3-methoxyphenyl)-4H-1-benzopyran-4-one inhibits the reaction [[PDGFA protein binds to PDGFB protein] which results in increased phosphorylation of MAPK3 protein] (PMID 12690112)
- 2-(2-amino-3-methoxyphenyl)-4H-1-benzopyran-4-one inhibits the reaction [prostaglandin E2 glyceryl ester results in increased phosphorylation of MAPK3 protein] (PMID 17539917)
- 2-(2-amino-3-methoxyphenyl)-4H-1-benzopyran-4-one inhibits the reaction [tin protoporphyrin IX promotes the reaction [[PDGFA protein binds to PDGFB protein] which results in increased phosphorylation of MAPK3 protein]] (PMID 12690112)
- 2-(2-amino-3-methoxyphenyl)-4H-1-benzopyran-4-one results in decreased phosphorylation of and results in decreased activity of MAPK3 protein (PMID 22226621)
- 2-(2-amino-3-methoxyphenyl)-4H-1-benzopyran-4-one inhibits the reaction [SB 203580 results in increased expression of MMP1 mRNA] (PMID 11297530)
- 2-(2-amino-3-methoxyphenyl)-4H-1-benzopyran-4-one inhibits the reaction [TNF protein results in increased expression of MMP1 mRNA] (PMID 11297530)
- 2-(2-amino-3-methoxyphenyl)-4H-1-benzopyran-4-one inhibits the reaction [Chalcone analog results in increased expression of NFE2L2 protein] (PMID 31299238)
- 2-(2-amino-3-methoxyphenyl)-4H-1-benzopyran-4-one inhibits the reaction [sulforaphane results in increased expression of NFE2L2 protein] (PMID 31299238)
- 2-(2-amino-3-methoxyphenyl)-4H-1-benzopyran-4-one inhibits the reaction [Chalcone analog results in increased expression of NQO1 protein] (PMID 31299238)
- 2-(2-amino-3-methoxyphenyl)-4H-1-benzopyran-4-one inhibits the reaction [sulforaphane results in increased expression of NQO1 protein] (PMID 31299238)
- 2-(2-amino-3-methoxyphenyl)-4H-1-benzopyran-4-one results in decreased activity of [OXT protein binds to and results in increased activity of OXTR protein] (PMID 12955084)
- 2-(2-amino-3-methoxyphenyl)-4H-1-benzopyran-4-one inhibits the reaction [Tretinoin results in increased phosphorylation of POU4F1 protein] (PMID 16126301)
- 2-(2-amino-3-methoxyphenyl)-4H-1-benzopyran-4-one inhibits the reaction [prostaglandin E2 glyceryl ester results in increased phosphorylation of RELA protein] (PMID 17539917)
- 2-(2-amino-3-methoxyphenyl)-4H-1-benzopyran-4-one affects the reaction [3-(2-hydroxy-4-(1,1-dimethylheptyl)phenyl)-4-(3-hydroxypropyl)cyclohexanol results in increased expression of TH mRNA] (PMID 18950629)
- 2-(2-amino-3-methoxyphenyl)-4H-1-benzopyran-4-one inhibits the reaction [Thyroxine promotes the reaction [THRB protein binds to THRB protein modified form]] (PMID 22227104)
- 2-(2-amino-3-methoxyphenyl)-4H-1-benzopyran-4-one inhibits the reaction [TNF protein results in increased expression of VCAM1 protein] (PMID 22583650)
- 2-(2-amino-3-methoxyphenyl)-4H-1-benzopyran-4-one inhibits the reaction [3,3',4,5'-tetrahydroxystilbene results in increased activity of TNFRSF10B promoter] (PMID 21167276)

Effects on cell and tissue processes:
- 2-(2-amino-3-methoxyphenyl)-4H-1-benzopyran-4-one inhibits the reaction [CD40LG protein results in decreased apoptotic process], in Monocytes, Cells, Cultured (PMID 19672323)
- 2-(2-amino-3-methoxyphenyl)-4H-1-benzopyran-4-one inhibits the reaction [ciglitazone results in increased apoptotic process], in Osteoblasts (PMID 16616945)
- [2-(2-amino-3-methoxyphenyl)-4H-1-benzopyran-4-one results in decreased activity of MAP2K1 protein] inhibits the reaction [EDN1 protein inhibits the reaction [8-bromocyclic GMP results in increased apoptotic process]], in Myocytes, Cardiac, Cells, Cultured (PMID 11028503)
- 2-(2-amino-3-methoxyphenyl)-4H-1-benzopyran-4-one affects the reaction [Acetylcysteine results in decreased cell cycle], in Hepatic Stellate Cells (PMID 11509553)
- 2-(2-amino-3-methoxyphenyl)-4H-1-benzopyran-4-one inhibits the reaction [IL2 protein results in increased cell population proliferation], in T-Lymphocytes, Cell Line (PMID 25655587)
- 2-(2-amino-3-methoxyphenyl)-4H-1-benzopyran-4-one inhibits the reaction [[OXT protein binds to and results in increased activity of OXTR protein] which results in decreased cell population proliferation], in HEK293 Cells (PMID 12955084)
- 2-(2-amino-3-methoxyphenyl)-4H-1-benzopyran-4-one affects negative regulation of ERK1 and ERK2 cascade (PMID 22406263)
- 2-(2-amino-3-methoxyphenyl)-4H-1-benzopyran-4-one results in increased negative regulation of ERK1 and ERK2 cascade (PMID 28722351)
- 2-(2-amino-3-methoxyphenyl)-4H-1-benzopyran-4-one affects positive regulation of ERK1 and ERK2 cascade (PMID 23395717)
- 2-(2-amino-3-methoxyphenyl)-4H-1-benzopyran-4-one metabolite inhibits the reaction [CCL2 protein promotes the reaction [Serotonin results in increased positive regulation of vascular associated smooth muscle cell proliferation]], in Myocytes, Smooth Muscle, Cells, Cultured (PMID 11455205)
- 2-(2-amino-3-methoxyphenyl)-4H-1-benzopyran-4-one inhibits the reaction [ciglitazone results in decreased regulation of mitochondrial membrane potential], in Osteoblasts, Mitochondria (PMID 16616945)
- 2-(2-amino-3-methoxyphenyl)-4H-1-benzopyran-4-one affects regulation of p38MAPK cascade (PMID 23603106)
